Deciphering the Ubiquitin-Mediated Pathway in Apicomplexan Parasites: A Potential Strategy to Interfere with Parasite Virulence
Deciphering the Ubiquitin-Mediated Pathway in Apicomplexan Parasites: A Potential Strategy to Interfere with Parasite Virulence. Nadia Ponts, et al. PLoS One. 2008;3(6):e2386. PMC2408969, F8

A: the 48 hours erythrocytic cell cycle of P. falciparum. Morphological stages are given in the inner circle; the outer circle proposes corresponding classical cell cycle phases. H = hours; CDCR = cell division cycle related. The red dot represents when invasion of red blood cells by merozoites occurs. B: detailed APC/C-related and SCF complexes in P. falciparum. Identifiers from PlasmoDB are given in parenthesis.

Candidate Homo sapiens genes, from OCR of the figure and alias matching: DCR, APC, UBC, CDC20, SKP1, MAL, RBX1, CUL1
Candidate Mus musculus genes, from OCR of the figure and alias matching: oh, Apc, Ubc, Cdc20, Skp1, Mal, Rbx1, Cul1
